Scart1 (MGI:MGI:2443796)
GO-CAM causal activity model. Organism: Mus musculus.

Annotated activities:
- Scart1 has no recorded molecular function [no data found: GO_REF:0000015]
- Scart1 has no recorded biological process [no data found: GO_REF:0000015]
Other statements:
- Scart1 (located in plasma membrane) [direct assay: PMID 20381152]